A compound

## Properties
- Formula: C16H19N3O12PSR2

## Reactions
- 5-Carboxy-1-(5-O-phospho-beta-D-ribofuranosyl)pyridin-1-ium-3-carbonyl adenylate + [Protein]-L-cysteine <=> AMP + this compound (R12060, EC 4.4.1.37)
- this compound <=> [Protein]-dehydroalanine + Pyridinium-3-carboxy-5-thiocarboxylic acid mononucleotide (R12061, EC 4.4.1.37)

The compound described above: [Protein]-S-[5-carboxy-1-(5-O-phosphono-beta-D-ribofuranosyl)pyridin-1-ium-3-carbonyl]-L-cysteine
KEGG compound C21880

## Comment
- Generic compound in reaction hierarchy

## Cross-references
- PubChem: 375580972
